SynGO synapse annotation of Adcy1
GO-CAM causal activity model. Organism: Mus musculus.
Rationale: Subcellular fractionation from synaptosomes is used to study the localization of adenylyl cyclases. It is shown that adenylyl cyclase 1 is present in the presynaptic as well as the postsynaptic fraction. AC1 was not detected in the fraction containing active zone proteins. In immunohistochemistry in hippocampal slices, AC1 appeared to colocalize with PSD95, which is consistent with a synaptic localization. The antibody used against AC1 was verified with a knockout control.. Experimental description: Individual forebrain regions (containing hippocampus and cortex) were freshly isolated from WT, AC1KO and AC8KO male mice killed by CO2 inhalation.

Annotated activities:
1. activity of Adcy1 [cell fractionation, confocal microscopy, immunodetection assay, qualitative western immunoblotting: PMID 17335981]
   occurs in: postsynaptic density membrane (part of forebrain) [PMID 17335981]

Gene products: Adcy1